UQCRFS1
Organism: Homo sapiens
Identifier: P47985
Protein name: Cytochrome b-c1 complex subunit Rieske, mitochondrial

Regulation collected from pathway and interaction resources:
1. ZNF331 (Zinc finger protein 331) represses transcription of UQCRFS1 [NTNU.Curated; PMID 22370639]
2. hsa-miR-155-5p targets the mRNA of UQCRFS1 [miRTarBase; PMID 20550618]
3. Binding partners, no direction known: CYC1 [HINT, HPRD; PMID 28844695, 2999105]; LYRM7 [BioGRID, HINT, IntAct; PMID 23168492, 27499296, 28380382, 33961781]

Intercellular roles and location: intracellular, transmembrane